Drug: Oxprenolol hydrochloride (JP18/USP)
KEGG drug D01806
Also called: Okuspurecol (TN)

Properties
- Formula: C15H23NO3. HCl
- Exact mass: 301.1445
- Mol weight: 301.81

Efficacy
- Antiarrhythmic, Vasodilator, beta-Adrenergic receptor antagonist

Targets
- ADRB

Pathways of the targets
- Neuroactive ligand-receptor interaction (hsa04080)
- Adrenergic signaling in cardiomyocytes (hsa04261)

Class
- Cardiovascular agent
- DG01466  Adrenergic receptor antagonist
- DG01464  beta-Adrenergic receptor antagonist (Beta blocker)
- DG01653  Antiarrhythmics
- DG01806  Class II antiarrhythmic agent

Classification
- Anatomical Therapeutic Chemical (ATC) classification > C CARDIOVASCULAR SYSTEM > C07 BETA BLOCKING AGENTS > C07A BETA BLOCKING AGENTS > C07AA Beta blocking agents, non-selective > C07AA02 Oxprenolol
- Drug groups > Cardiovascular agent > DG01466  Adrenergic receptor antagonist > DG01464  beta-Adrenergic receptor antagonist (Beta blocker) > DG00304  Oxprenolol
- Drug groups > Cardiovascular agent > DG01653  Antiarrhythmics > DG01806  Class II antiarrhythmic agent > DG00304  Oxprenolol
- Target-based classification of drugs > G Protein-coupled receptors > Rhodopsin family > Adrenaline > ADRB
- Drugs listed in the Japanese Pharmacopoeia > Chemicals

Comment
- Propranolol derivative
- ATC code: C07AA02
- Chemical structure group: DG00304

Cross-references
- CAS: 6452-73-9
- PubChem: 7848868
- LigandBox: D01806
- NIKKAJI: J369.034B
